Pathway figure: Cell Signaling during Cold, Drought, and Salt Stress
Paper: Cell Signaling during Cold, Drought, and Salt Stress. Liming Xiong, et al. Plant Cell. 2002;14(Suppl):s165-s183. PMC151254, F6
Possible Homo sapiens genes, matched automatically to the figure's text: MAP2K7, MAPK14, ST8SIA4, MAPK9, MAPK10, MAP2K3, MAPK11, SOS2, MAPK1, MAPK13, SOS1, MAPK3, MAP2K5, MAPK8, MAP2K4, USP39, MAP2K6, MAPK12

Caption: Major Types of Signaling for Plants during Cold, Drought, and Salt Stress.Representative cascades, outputs, biological functions, and examples of mutants with phenotypes indicative of defects in the respective biological functions are shown. Type I signaling involves the generation of ROS scavenging enzymes and antioxidant compounds as well as osmolytes. The involvement of a MAPK pathway in the production of osmolytes in plants has not been demonstrated experimentally. Under osmotic stress, altered MAPK signaling may contribute to changed cell cycle regulation and growth retardation. Type II signaling involves the production of stress-responsive proteins mostly of undefined functions. Pathways within Type II signaling are shown in . Type III signaling involves the SOS pathway which is specific to ionic stress. Signaling events for homologs of SOS3 (SCaBP) and SO2 (PKS) are tentatively grouped with SOS3 and SOS2, yet these SCaBP-PKS pathways are not necessarily related to ion homeostasis. Connections between different types of signaling events are indicated with dashed lines. Arrows indicate the direction of signal flux. Primary sensors are shown to be localized in the membrane. Receptors for secondary signaling molecules (2ndSM) are not shown.
